3-deoxy-manno-octulosonate cytidylyltransferase (gene KDSB, UniProt Q5PGF5, HMDBP13845); also called CMP-2-keto-3-deoxyoctulosonic acid synthase, CKS, CMP-KDO synthase

Organism: Salmonella enterica subsp. enterica serovar Paratyphi A str. ATCC 9150
EC: 2.7.7.38
Specific function: Activates KDO (a required 8-carbon sugar) for incorporation into bacterial lipopolysaccharide in Gram-negative bacteria.
Domains: CTP_transf_3 (PF02348)

Pathways
CMP-3-deoxy-D-manno-octulosonate biosynthesis; Lipopolysaccharide biosynthesis (map00540)

Associated metabolites
Lipopolysaccharide

Gene Ontology
Biological process: CMP-keto-3-deoxy-D-manno-octulosonic acid biosynthetic process; lipopolysaccharide biosynthetic process
Cellular component: cytoplasm
Molecular function: 3-deoxy-manno-octulosonate cytidylyltransferase activity

References
PMID 15531882